Ortholog: glycine oxidase
KEGG ortholog K03153
Symbol: thiO
EC: 1.4.3.19

Reactions catalysed:
  Glycine + Oxygen <=> Iminoglycine + Hydrogen peroxide (R07463)

Pathways:
  Thiamine metabolism (map00730)
  Metabolic pathways (map01100)
  Biosynthesis of cofactors (map01240)

Modules:
  Thiamine biosynthesis, prokaryotes, AIR (+ DXP/glycine) => TMP/TPP (M00895)

Functional classification:
  Enzymes > 1. Oxidoreductases > 1.4  Acting on the CH-NH2 group of donors > 1.4.3  With oxygen as acceptor > 1.4.3.19  glycine oxidase

Genes in model organisms:
  Bacillus subtilis subsp. subtilis 168: thiO
  Mycobacterium tuberculosis H37Rv: thiO
  Pseudomonas aeruginosa PAO1: PA4548

Cross-references:
  COG: COG0665
  GO: 0043799

References:
  Job V et al. Glycine oxidase from Bacillus subtilis. Characterization of a new flavoprotein. J Biol Chem 277:6985-93 (2002) doi:10.1074/jbc.M111095200
